Sulfadiazine sodium (USP)
KEGG drug D05949
Also called: Sulfadiazine sodium (TN)

Properties:
  Formula: C10H9N4O2S. Na
  Exact mass: 272.0344
  Mol weight: 272.26

Efficacy:
  Antibacterial, Folic acid biosynthesis inhibitor

Targets:
  dihydropteroate synthase

Pathways of the targets:
  Folate biosynthesis (ko00790)

Class:
  Antibacterial
  DG01787  Sulfonamide antibacterial
  DG01785  Intermediate-acting sulfonamide

Classification:
  Anatomical Therapeutic Chemical (ATC) classification > J ANTIINFECTIVES FOR SYSTEMIC USE > J01 ANTIBACTERIALS FOR SYSTEMIC USE > J01E SULFONAMIDES AND TRIMETHOPRIM > J01EC Intermediate-acting sulfonamides > J01EC02 Sulfadiazine
  Drug groups > Antibacterial > DG01787  Sulfonamide antibacterial > DG01785  Intermediate-acting sulfonamide > DG00599  Sulfadiazine
  Antimicrobials > Antibacterials > Folic acid biosynthesis inhibitor > Intermediate-acting sulfonamide

Comment:
  ATC code: J01EC02
  Chemical structure group: DG00599
  Product (DG00599): D00587<US> D00433<JP/US>

Cross-references:
  CAS: 547-32-0
  PubChem: 47207607
  LigandBox: D05949
  NIKKAJI: J188.396H
